A compound

Properties:
- Formula: C21H32O12
- Exact mass: 476.1894
- Mol weight: 476.47

This compound is Kanokoside A.
KEGG compound C17428

Cross-references:
- PubChem: 96023778
- ChEBI: 81081
- KNApSAcK: C00010586
- J-GLOBAL: J508.043F
